Pathway: dTTP biosynthesis
Organism: Corynebacterium aurimucosum (strain ATCC 700975 / DSM 44827 / CIP 107346 / CN-1) (Corynebacterium nigricans)

Class: Pyrimidine metabolism

Member: Thymidylate synthase, gene thyA (cauri_0792), UniProt C3PEY5, EC 2.1.1.45
  dUMP + (6R)-5,10-methylene-5,6,7,8-tetrahydrofolate = 7,8-dihydrofolate + dTMP [RHEA:12104]
  Location: Cytoplasm
  Evidence for the pathway: by sequence model
Member: Flavin-dependent thymidylate synthase, gene thyX (cauri_1516), UniProt C3PH05, EC 2.1.1.148
  dUMP + (6R)-5,10-methylene-5,6,7,8-tetrahydrofolate + NADPH + H(+) = dTMP + (6S)-5,6,7,8-tetrahydrofolate + NADP(+) [RHEA:29043]
  Cofactors: FAD
  Evidence for the pathway: by sequence model
